Target: ADAM8
Organism: Homo sapiens
Identifier: P78325
Protein name: Disintegrin and metalloproteinase domain-containing protein 8

Regulation collected from pathway and interaction resources:
1. STAT6 (Signal transducer and activator of transcription 6) regulates transcription of ADAM8 [PAZAR; PMID 21828071]

Intercellular roles and location: adhesion, cell surface, cell surface enzyme, ecm regulator, extracellular, intracellular, plasma membrane transmembrane, receptor, transmembrane, transmembrane predicted